MNXR148818: N-acetylneuraminylgalactosylglucosyl-glucoside beta-1,4-N-acetylgalactosaminyltransferase

Reaction: UDP + G00176 = UDP-N-acetyl-D-galactosamine + GM3
Not balanced or not checked.
Compounds:
- UDP (MNXM1102130; keggG:G10619)
- G00176 (MNXM727118; keggG:G00176)
- UDP-N-acetyl-D-galactosamine (MNXM730213; keggG:G10611)
- GM3 (MNXM737640; keggG:G00108)
EC numbers: 2.4.1.165 (N-acetylneuraminylgalactosylglucosyl-glucoside beta-1,4-N-acetylgalactosaminyltransferase)

The same reaction in each source database:
- KEGG R06011: UDP-N-acetyl-D-galactosamine + GM3 <=> UDP + G00176
